# Mitochondrial respiratory chain complex assembly factors
Organism: Homo sapiens
Source: HGNC, mainclass

Members (72):
- ATPAF1, ATPAF2, BCS1L, CHCHD7, CMC1, CMC2, COA1, COA3, COA4, COA5, COA6, COA7, COA8, COX10, COX11, COX14, COX15, COX16, COX17, COX18, COX19, COX20, COX7A2L, DMAC1, DMAC2, FDX2, FDXR, FMC1, FOXRED1, HCCS, HIGD1A, HIGD2A, LRPPRC, LYRM7, NDUFAF1, NDUFAF2, NDUFAF3, NDUFAF4, NDUFAF5, NDUFAF6, NDUFAF7, NDUFAF8, NUBPL, OCIAD2, OXA1L, PET100, PET117, PNKD, SCO1, SCO2
- SDHAF1, SDHAF2, SDHAF3, SDHAF4, SFXN4, SMIM20, SURF1, TACO1, TIMMDC1, TMEM126A, TMEM177, TMEM186, TMEM223, TMEM242, TMEM70, TTC19, UQCC1, UQCC2, UQCC3, UQCC4, UQCC5, UQCC6